HTS 466284
Homo sapiens, Comparative Toxicogenomics Database, MeSH C506615

Interactions in context:
- HTS 466284 inhibits the reaction [sodium arsenite results in increased expression of BAX mRNA] (PMID 35142421)
- HTS 466284 inhibits the reaction [sodium arsenite results in increased expression of BAX protein] (PMID 35142421)
- HTS 466284 inhibits the reaction [sodium arsenite results in decreased expression of BCL2 mRNA] (PMID 35142421)
- HTS 466284 inhibits the reaction [sodium arsenite results in decreased expression of BCL2 protein] (PMID 35142421)
- HTS 466284 inhibits the reaction [sodium arsenite results in increased expression of CASP3 mRNA] (PMID 35142421)
- HTS 466284 inhibits the reaction [sodium arsenite results in increased expression of CASP3 protein] (PMID 35142421)
- HTS 466284 inhibits the reaction [sodium arsenite results in increased expression of CASP3 protein modified form] (PMID 35142421)
- HTS 466284 inhibits the reaction [sodium arsenite results in increased expression of CASP9 mRNA] (PMID 35142421)
- HTS 466284 inhibits the reaction [sodium arsenite results in increased expression of CASP9 protein] (PMID 35142421)
- HTS 466284 inhibits the reaction [sodium arsenite results in increased expression of CASP9 protein modified form] (PMID 35142421)
- HTS 466284 inhibits the reaction [Glucose results in increased expression of CCL2 mRNA] (PMID 21367880)
- HTS 466284 inhibits the reaction [bisphenol A results in decreased expression of CDH1 mRNA] (PMID 39809339)
- HTS 466284 inhibits the reaction [sodium arsenite results in increased expression of CYCS mRNA] (PMID 35142421)
- HTS 466284 inhibits the reaction [sodium arsenite results in increased expression of CYCS protein] (PMID 35142421)
- HTS 466284 inhibits the reaction [Glucose results in increased expression of ICAM1 protein] (PMID 21367880)
- HTS 466284 inhibits the reaction [sodium arsenite results in increased expression of MAPK1 mRNA] (PMID 35142421)
- HTS 466284 inhibits the reaction [bisphenol A results in increased phosphorylation of SMAD2 protein] (PMID 39809339)
- HTS 466284 inhibits the reaction [TGFB1 protein results in increased phosphorylation of SMAD2 protein] (PMID 24727557)
- HTS 466284 inhibits the reaction [bisphenol A results in increased phosphorylation of SMAD3 protein] (PMID 39809339)
- HTS 466284 inhibits the reaction [bisphenol A results in increased expression of SNAI1 mRNA] (PMID 39809339)
- HTS 466284 inhibits the reaction [bisphenol A results in increased expression of SNAI1 protein] (PMID 39809339)
- HTS 466284 inhibits the reaction [bisphenol A results in increased expression of TGFB1 mRNA] (PMID 39809339)
- HTS 466284 inhibits the reaction [bisphenol A results in increased expression of TGFB1 protein] (PMID 39809339)
- HTS 466284 inhibits the reaction [sodium arsenite results in increased expression of TGFB1 mRNA] (PMID 35142421)
- HTS 466284 inhibits the reaction [sodium arsenite results in increased expression of TGFB1 protein] (PMID 35142421)
- HTS 466284 inhibits the reaction [bisphenol A results in increased expression of VIM mRNA] (PMID 39809339)
- HTS 466284 inhibits the reaction [bisphenol A results in increased expression of VIM protein] (PMID 39809339)

Effects on cell and tissue processes:
- HTS 466284 inhibits the reaction [sodium arsenite results in increased positive regulation of apoptotic process], in HaCaT Cells (PMID 35142421)
- HTS 466284 inhibits the reaction [sodium arsenite results in increased positive regulation of mitochondrial depolarization], in HaCaT Cells (PMID 35142421)
